heliocides biosynthesis (MetaCyc pathway)

18 reactions in ModelSEED biochemistry, ordered through shared intermediates.

1. Hemigossypol => hemigossypolone
  RXN-9176.c, rxn25420
2. Myrcene + hemigossypolone <=> 3 H+ + HH2
  RXN-9177.c, rxn25421
3. hemigossypol-6-methyl ether => hemigossypolone-6-methyl ether
  RXN-9181.c, rxn25425
4. Myrcene + hemigossypolone-6-methyl ether <=> 3 H+ + HB2
  RXN-9182.c, rxn25426
5. Myrcene + hemigossypolone <=> 3 H+ + HH3
  RXN-9178.c, rxn25422
6. beta-Ocimene + hemigossypolone => 3 H+ + HH1
  RXN-9179.c, rxn25423
7. beta-Ocimene + hemigossypolone => 3 H+ + HH4
  RXN-9180.c, rxn25424
8. Myrcene + hemigossypolone-6-methyl ether <=> 3 H+ + HB3
  RXN-9183.c, rxn25427
9. beta-Ocimene + hemigossypolone-6-methyl ether => 3 H+ + HB1
  RXN-9184.c, rxn25428
10. beta-Ocimene + hemigossypolone-6-methyl ether => 3 H+ + HB4
  RXN-9185.c, rxn25429
11. beta-Ocimene + Acceptor + hemigossypolone-6-methyl ether <=> HB1 + Donor-H2
  unnamed reaction, rxn40786
12. beta-Ocimene + Acceptor + hemigossypolone <=> HH1 + Donor-H2
  unnamed reaction, rxn41237
13. Myrcene + Acceptor + hemigossypolone <=> HH3 + Donor-H2
  unnamed reaction, rxn43067
14. beta-Ocimene + Acceptor + hemigossypolone-6-methyl ether <=> HB4 + Donor-H2
  unnamed reaction, rxn43117
15. beta-Ocimene + Acceptor + hemigossypolone <=> HH4 + Donor-H2
  unnamed reaction, rxn43664
16. Myrcene + Acceptor + hemigossypolone-6-methyl ether <=> HB3 + Donor-H2
  unnamed reaction, rxn46647
17. Myrcene + Acceptor + hemigossypolone <=> HH2 + Donor-H2
  unnamed reaction, rxn46912
18. Myrcene + Acceptor + hemigossypolone-6-methyl ether <=> HB2 + Donor-H2
  unnamed reaction, rxn48127

Classes: Terpenoid Biosynthesis; Secondary Metabolite Biosynthesis